mandelate racemase
Rhea reaction RHEA:13945

Enzyme classification: EC 5.1.2.2, mandelate racemase
Equation: (S)-mandelate = (R)-mandelate
Left side:
- (S)-mandelate: CHEBI:17756; formula C8H7O3, charge -1; SMILES O=C([O-])[C@@H](O)c1ccccc1
Right side:
- (R)-mandelate: CHEBI:32382; formula C8H7O3, charge -1; SMILES O=C([O-])[C@H](O)c1ccccc1
Reaction SMILES (left to right): O=C([O-])[C@@H](O)C1=CC=CC=C1>>O=C([O-])[C@H](O)C1=CC=CC=C1
Status: approved, chemically balanced.
Gene Ontology function: GO:0018838 mandelate racemase activity
Cross-references: M-CSA M0187; MetaCyc MANDELATE-RACEMASE-RXN; KEGG R03791

Enzymes curated in Swiss-Prot (1 proteins, 1 organisms):
- Pseudomonas putida (Arthrobacter siderocapsulatus): mdlA, Mandelate racemase (P11444; experimental; PMID:1909893, PMID:7893689, PMID:7893690)

Literature: PMID:13108854, PMID:7893690, PMID:1909893, PMID:8639525, PMID:7893689
